EC 2.1.1.296: methyltransferase cap2

Other names: cap2-MTase; mRNA (nucleoside-2'-O)-methyltransferase
Class: Transferases (EC 2.-.-.-) > Transferring one-carbon groups (EC 2.1.-.-) > Methyltransferases (EC 2.1.1.-)
Reaction catalysed:
- a 5'-end (N(7)-methyl 5'-triphosphoguanosine)-(2'-O-methyl-ribonucleoside)-(ribonucleotide) in mRNA + S-adenosyl-L-methionine = a 5'-end (N(7)-methyl 5'-triphosphoguanosine)-(2'-O-methyl-ribonucleoside)-(2'-O-methyl-ribonucleotide) in mRNA + S-adenosyl-L-homocysteine + H(+)
Rhea reactions: a 5'-end (N(7)-methyl 5'-triphosphoguanosine)-(2'-O-methyl-ribonucleoside)-(ribonucleotide) in mRNA + S-adenosyl-L-methionine = a 5'-end (N(7)-methyl 5'-triphosphoguanosine)-(2'-O-methyl-ribonucleoside)-(2'-O-methyl-ribonucleotide) in mRNA + S-adenosyl-L-homocysteine + H(+) (RHEA:67024)
Comments:
- The enzyme, found in higher eukaryotes including insects and vertebrates, and their viruses, methylates the ribose of the nucleoside at the second transcribed position of mRNAs and snRNAs.
- This methylation is known as cap2.
- The human enzyme can also methylate mRNA molecules where the upstream ribonucleotide is not methylated (see EC 2.1.1.57), but with lower efficiency.

Swiss-Prot proteins (5 in 5 organisms):
- Danio rerio (Zebrafish) (Brachydanio rerio): cmtr2 (Q7ZVS8)
- Drosophila melanogaster (Fruit fly): cmtr2 (Q9UAS6)
- Homo sapiens (Human): CMTR2 (Q8IYT2)
- Mus musculus (Mouse): Cmtr2 (Q8BWQ4)
- Pongo abelii (Sumatran orangutan) (Pongo pygmaeus abelii): CMTR2 (Q5RAY7)
